Pathway: peptidoglycan biosynthesis
Organism: Francisella tularensis subsp. holarctica (strain LVS)

Class: Cell wall biogenesis

Member: D-alanine--D-alanine ligase, gene ddl (FTL_1910), UniProt Q2A182, EC 6.3.2.4
  2 D-alanine + ATP = D-alanyl-D-alanine + ADP + phosphate + H(+) [RHEA:11224]
  Cofactors: Mg(2+), Mn(2+)
  Location: Cytoplasm
  Evidence for the pathway: by sequence model
Member: Phospho-N-acetylmuramoyl-pentapeptide-transferase, gene mraY (FTL_1615), UniProt Q2A1Z8, EC 2.7.8.13
  UDP-N-acetyl-alpha-D-muramoyl-L-alanyl-gamma-D-glutamyl-meso-2,6-diaminopimeloyl-D-alanyl-D-alanine + di-trans,octa-cis-undecaprenyl phosphate = di-trans,octa-cis-undecaprenyl diphospho-N-acetyl-alpha-D-muramoyl-L-alanyl-D-glutamyl-meso-2,6-diaminopimeloyl-D-alanyl-D-alanine + UMP [RHEA:28386]
  Cofactors: Mg(2+)
  Location: Cell inner membrane; Multi-pass membrane protein
  Evidence for the pathway: by sequence model
Member: UDP-N-acetylmuramate--L-alanine ligase, gene murC (FTL_0172), UniProt Q2A5N4, EC 6.3.2.8
  UDP-N-acetyl-alpha-D-muramate + L-alanine + ATP = UDP-N-acetyl-alpha-D-muramoyl-L-alanine + ADP + phosphate + H(+) [RHEA:23372]
  Location: Cytoplasm
  Evidence for the pathway: by sequence model
Member: UDP-N-acetylmuramoylalanine--D-glutamate ligase, gene murD (FTL_1614), UniProt Q2A1Z9, EC 6.3.2.9
  UDP-N-acetyl-alpha-D-muramoyl-L-alanine + D-glutamate + ATP = UDP-N-acetyl-alpha-D-muramoyl-L-alanyl-D-glutamate + ADP + phosphate + H(+) [RHEA:16429]
  Location: Cytoplasm
  Function: Cell wall formation. Catalyzes the addition of glutamate to the nucleotide precursor UDP-N-acetylmuramoyl-L-alanine (UMA).
  Evidence for the pathway: by sequence model
Member: UDP-N-acetylglucosamine--N-acetylmuramyl-(pentapeptide) pyrophosphoryl-undecaprenol N-acetylglucosamine transferase, gene murG (FTL_1410), UniProt Q2A2I7, EC 2.4.1.227
  di-trans,octa-cis-undecaprenyl diphospho-N-acetyl-alpha-D-muramoyl-L-alanyl-D-glutamyl-meso-2,6-diaminopimeloyl-D-alanyl-D-alanine + UDP-N-acetyl-alpha-D-glucosamine = di-trans,octa-cis-undecaprenyl diphospho-[N-acetyl-alpha-D-glucosaminyl-(1->4)]-N-acetyl-alpha-D-muramoyl-L-alanyl-D-glutamyl-meso-2,6-diaminopimeloyl-D-alanyl-D-alanine + UDP + H(+) [RHEA:31227]
  Location: Cell inner membrane; Peripheral membrane protein; Cytoplasmic side
  Function: Cell wall formation. Catalyzes the transfer of a GlcNAc subunit on undecaprenyl-pyrophosphoryl-MurNAc-pentapeptide (lipid intermediate I) to form undecaprenyl-pyrophosphoryl-MurNAc-(pentapeptide)GlcNAc (lipid intermediate II).
  Evidence for the pathway: by sequence model
